The Outer Membrane Protein Insertion Porin (Bam Complex) (OmpIP) Family (TC 1.B.33)

Transporter Classification Database family. Class 1: Channels/Pores; subclass 1.B: β-Barrel Porins. Superfamily: Outer Membrane Pore-forming Protein I (OMPP-I) Superfamily.

Gram-negative bacterial outer membrane proteins (OMPs) are assembled from the periplasm into the outer membrane in a process that is usually, but not always, dependent on the BAM or OmpIP complex (Dunstan et al. 2015). A large outer membrane antigen in Neisserial species, Omp85 (TC #1.B.33.1.1, 797 aas) (Genevrois et al., 2003) is homologous to the protective surface antigen D15 precursor in Haemophilus influenzae (TC #1.B.33.1.2; 797 aas). These bacterial proteins are distantly related to the chloroplast import-associated β-barrel channel, IAP75 (TC #1.B.33.2.1; 809 aas), a constituent of the chloroplast envelope protein translocase (CEPT or Tic-Toc) family (TC #3.A.9). IAP75 is a β-barrel porin in the outer membrane of pea chloroplasts (Ertel et al., 2005). Omp85 is also distantly related to the yeast mitochondrial Sorting and Assembly Machinery (SAM) constituent, SAM50 (Kozjak et al., 2003). The SAM complex in yeast mitochondria consists of at least three proteins, SAM50, SAM35 and MAS37 (Kozjak et al., 2003; Milenkovic et al., 2004; Wiedemann et al., 2003). It is required for the assembly of outer membrane β-barrel proteins in mitochondria (Tommassen, 2010). Omp85 homologues consist of two domains: an N-terminal periplasmic domain with POTRA repeats, and the C-terminal β-barrel domain in the outer membrane. Omp85 proteins are distantly related to core proteins of 2-partner secretion systems as well as plastid Toc75 proteins (Gentle et al., 2005). The BAM complex may function in conjunction with the Translocation and assembly module 1 (TamAB) for the insertion and folding of certain proteins such as autotransporters (Heinz et al. 2015). The mechanism of protein insertion via the Bam system has been reviewed (Konovalova et al. 2017).

The functionally characterized homologue in Neisseria meningitidis, Omp85, is essential for bacterial viability. Unassembled forms of various outer membrane proteins accumulate when Omp85 is depleted (Voulhoux et al., 2003). Moreover, immunofluorescence microscopy showed decreased surface exposure of outer membrane proteins, particularly at the cell division planes. Homologues of Omp85 are present in all Gram-negative bacteria examined (Voulhoux et al., 2003). Signals in bacterial β-barrel proteins are reported to be functional in eukaryotic cells for targeting to and assembly in mitochondria (Walther et al., 2009). Bacterial Omp85 proteins are characterized by a periplasmic domain containing five repeats of polypeptide transport-associated (POTRA) motifs. Gatzeva-Topalova et al., 2008 reported the crystal structure of a periplasmic fragment of YaeT (the E. coli Omp85) containing the first four POTRA domains in an extended conformation. Analyses of the YaeT structure revealed conformational flexibility around a hinge point between the POTRA2 and 3 domains. YaeT (BamA), the central BAM subunit composed of a transmembrane beta-barrel domain linked to periplasmic PORTRA domains, is thought to bind nascent OMPs and undergo conformational cycling to catalyze OMP folding and insertion. Conformational cycling of hinge motions between POTRA2 and POTRA3 is required for biological function (Warner et al. 2017).

The cell envelope of the thermophilic bacterium Thermus thermophilus HB27 is multilayered including an outer membrane that is not well characterized. Neither the lipid composition nor the integral membrane proteins are characterized. The genome encodes one Omp85-like protein, TtOmp85, representing an ancestral type of this family. Nesper et al (2008) overexpressed TtOmp85 in T. thermophilus and purified it from the native outer membranes. In the presence of detergent, purified TtOmp85 existed mainly as a monomer composed of two stable protease resistant modules. Circular dichroism spectroscopy indicated beta-sheet secondary structure. Electron microscopy of negatively stained lipid embedded TtOmp85 revealed ring-like structures with a central cavity of approximately 1.5 nm in diameter. Single channel conductance recordings indicated that TtOmp85 forms ion channels with two different conducting states, characterized by conductances of approximately 0.4 nS and approximately 0.65 nS, respectively (Nesper et al., 2008).

Generally in Gram-negative bacteria, lipopolysaccharide (LPS) and phospholipids (PLs) destined for the outer membrane are made in the inner membrane. Genevrois et al. (2003) have reported that the Omp85 structural gene is cotranscribed with genes involved in lipid biosynthesis. Depletion of Omp85 results in accumulation of LPS and PL in the inner membrane and loss from the outer membrane. The effects on lipids were reported to precede the effects on outer membrane protein (PorA and Opa) insertion, suggesting that the latter effects were secondary to the effects on LPS and PL translocation (Genevrois et al., 2003). However, Doerrler and Raetz (2005) came to the opposite conclusion when studying the effect of yaeT mutants in E. coli. They concluded that YaeT functions primarily in protein insertion into the outer membrane. A different protein, OstA or Imp (784 aas in E. coli; TC #1.B.42; P31554) may mediate lipopolysaccharide export (Bos et al., 2004).

Normally OMPs are translocated into the periplasm via the Sec translocase (TC #3.A.5). They are believed to fold in the periplasm before being inserted into the outer membrane. Folding is stimulated by the small (82 aa) periplasmic chaperone protein SurA (P21202), a peptidyl prolyl cis-trans isomerase (PPIase) also called Rotamase C or parvulin (POA9L5), by lipopolysaccharide, which normally comprises the outer leaflet of the outer membrane, and by two other periplasmic/outer membrane proteins, Skp (OmpH; HlpA; P11457; 161 aas) and another PPIase, FkpA (P45523; 270 aas) (Missiakas et al., 1996). Still other proteins may be involved. It is even possible that an energy source will prove to be required. The antibiotic darobactin modulates BamA (Ritzmann et al. 2021).

In E. coli, a multiprotein complex has been shown to be required for outer membrane biogenesis (Wu et al., 2005). This complex includes the Omp85 homologue, YaeT, a lipoprotein, YfgL, and three other proteins, YfiO, NlpB and SmpA (Kim et al., 2007; Sklar et al., 2007).These proteins function in outer membrane protein assembly. Components YaeT, YfiO and YfgL interact directly, and NlpB interacts with YfiO. The lipoprotein, YfiO, stabilized the complex, is essential for complex formation and is required for β-barrel insertion (Malinverni et al., 2006). YfgL and YfiO make direct but independent physical contacts with YaeT. Whereas the YaeT-YfiO interaction needs NlpB and SmpA for complex stabilization, the YaeT-YfgL interaction does not. The periplasmic chaperone, SurA, binds to YaeT (or another complex member) without going through YfgL (Vuong et al., 2008). YaeT serves as a receptor for short tailed Shiga-toxin-encoding (Stx) bacteriophage (Smith et al., 2007). The reconstituted E. coli Bam complex catalyzes multiple rounds of beta-barrel assembly (Hagan and Kahne, 2011).

The protein complex formed of YfgL together with NlpB, YfiO, SmpA and YaeT insert proteins into the outer membrane. Without YfgL, the levels of OmpA, OmpF, and LamB are significantly reduced. When cells are depleted of YaeT or YfiO, levels of all outer membrane proteins examined are severely reduced. Thus, all assembly pathways use the YaeT/YfiO complex (Charlson et al., 2006). Outer membrane protein assembly has been reconstituted from purified components (Hagan et al., 2010). Assembly occurs without an energy source, but requires a soluble chaperone in addition to the multiprotein assembly complex.

YaeT of Escherichia coli, has one or more polypeptide transport-associated (POTRA) domains. The crystal structure of a periplasmic fragment of YaeT (Kim et al., 2007) revealed the POTRA domain fold and suggested a model for how POTRA domains can bind different peptide sequences, as required for a machine that handles numerous β-barrel protein precursors. Analysis of POTRA domain deletions showed which are essential and provided a view of the spatial organization of this assembly machine (Kim et al., 2007). Three dimensional structural analyses reveal how multiple POTRA domains may recruit substrates from the periplasm and help insert them into the outer membrane (Knowles et al., 2008). The folding and membrane insertion of multimeric OMPs has been reviewed (Leo et al. 2015).

The pore-forming regions of Omp85 proteins are restricted to the C-termini. Based on phylogenetic analyses, the pore-forming domains display different evolutionary relationships than the N-terminal domains. The N-terminal domains are involved in gating of the pore, recognize the substrate proteins, participate in complex formation, and take part in homo-oligomerization. The differences in the phylogenies of the two domains are explained by different functional constraints acting on the two regions. The pore-forming domain is divided into two functional regions where the distal C terminus forms a dimeric pore. Based on functional and phylogenetic analyses, an evolutionary scenario that explains the origin of the contemporary translocon has been proposed (Bredemeier et al., 2007).

Arnold et al. (2010) studied the Omp85 from the thermophilic cyanobacterium Thermosynechococcus elongatus and found that its Omp85 is more closely related to the chloroplast homologue Toc75 than to proteobacterial Omp85. They solved the structure of the periplasmic part of the protein to 1.97 A resolution, and demonstrated that in contrast to Omp85 from E. coli, the protein has only three, not five, polypeptide transport associated (POTRA) domains (P1, P2, and P3), which recognize substrates and generally interact with other proteins in larger complexes. They modeled how these POTRA domains are attached to the outer membrane. A hinge is present between P1 and P2, but P2 and P3 are fixed in orientation. Koenig et al., (2010) defined interfaces for protein-protein interaction in P1 and P2. P3 possesses an extended loop unique to cyanobacteria and plantae, which influences pore properties.

A gene encoding the outer membrane lipoprotein, OmlA, also called SmpA, a constiutent for the BAM complex, from the bacterial phytopathogen Xanthomonas campestris pv. phaseoli when knocked out showed increased susceptibility to novobiocin and coumermycin, antibiotics with gyrase inhibitory activity. The omlA mutant accumulated novobiocin and was more sensitive chloramphenicol, SDS, and menadione (a superoxide generator). The susceptibility of the mutant to unrelated chemicals indicated a general role for OmlA in maintaining membrane integrity. Transcription of omlA was downregulated in the presence of both gyrase inhibitors, suggesting that DNA supercoiling might regulate the synthesis of OmlA (Fuangthong et al. 2008). The 3-d structure of OmlA has been solved by NMR (Vanini et al. 2006).

As noted above, the β-barrel assembly machinery (BAM) complex is responsible for the biogenesis of β-barrel membrane proteins with homologous complexes found in mitochondria and chloroplasts. Noinaj et al. 2013 described the structure of BamA, the central, essential component of the BAM complex, from two species of bacteria: Neisseria gonorrhoeae and Haemophilus ducreyi. BamA consists of a large periplasmic domain attached to a 16-strand transmembrane β-barrel domain. Three structural features shed light on the mechanism by which BamA catalyzes β-barrel assembly. First, the interior cavity is accessible in one BamA structure and conformationally closed in the other. Second, an exterior rim of the β-barrel has a distinctly narrowed hydrophobic surface, locally destabilizing the outer membrane. Third, the β-barrel can undergo lateral opening, suggesting a route from the interior cavity in BamA into the outer membrane (Noinaj et al. 2013).

An eight-stranded outer membrane beta-barrel protein, TtoA (TC#1.B.6.8.1), is inserted and folded into liposomes by the Omp85 homologue of Thermus thermophilus (Estrada Mallarino et al. 2015). The channel conductance of this Omp85 protein was measured in black lipid membranes, alone and in the presence of peptides comprising the sequence of the two N-terminal and the two C-terminal beta-strands of TtoA. Only with the latter could a long-lived channel that exhibits conductance levels higher than those of the Omp85 protein alone be observed. Thus, unfolded outer membrane protein, after docking with its C-terminus, penetrates into the transmembrane beta-barrel of the Omp85 protein and augments its beta-sheet at the first strand. Augmentation with successive beta-strands leads to a compound, dilated barrel of both proteins (Estrada Mallarino et al. 2015).

Omp85 transporters and Two Partner Secretion (TPS) systems have the same conserved architecture, with POTRA domains that interact with substrate proteins, a 16-stranded transmembrane beta barrel, and an extracellular loop, L6, folded back in the barrel pore. Guérin et al. 2015 showed that the L6 loop of FhaC changes conformation and modulates channel opening. Those conformational changes involve breaking the conserved interaction between the tip of L6 and the inner beta-barrel wall. The membrane-proximal POTRA domain also exchanges between several conformations, and the binding of FHA displaces this equilibrium. There is dynamic, physical communication between the POTRA domains and L6 within the beta barrel (Guérin et al. 2015).

The structure of the 200-kilodalton five-component BAM complex from E. coli has been solved, revealing that binding of BamCDE modulates the conformation of BamA, the central component. This interaction may serve to regulate the activity of the BAM complex. The periplasmic domain of BamA was crystalized in a closed state that prevents access to the barrel lumen. This might indicate that substrate OMPs may not be threaded through the barrel during biogenesis. Further, conformational shifts in the barrel domain lead to opening of the exit pore and rearrangement at the lateral gate (Bakelar et al. 2016). The BAM complex localizes to the lateral wall in foci enriched at midcell with specific cell cycle timing (Consoli et al. 2021). Inhibition of septation by aztreonam does not alter the BAM midcell localization, and the absence of late cell division proteins at midcell do not impact BAM timing or localization. Thus, BAM enrichment at the site of constriction does not require an active cell division machinery. Expression of the Tre1 toxin, which impairs FtsZ filamentation and therefore midcell localization, results in the complete loss of BAM midcell enrichment, and a similar effect was observed for YidC, which is involved in the membrane insertion of cell division proteins in the inner membrane (Consoli et al. 2021).

Homologous Omp85 proteins are essential for membrane insertion of β-barrel precursors. Precursors are apparently threaded through the Omp85-channel interior and exit laterally. Höhr et al. 2018 mapped the interaction of a precursor in transit with the mitochondrial Omp85-channel Sam50 in the native membrane environment. The precursor is translocated into the channel interior, interacts with an internal loop, and inserts into the lateral gate by β-signal exchange. Transport through the Omp85-channel interior followed by release through the lateral gate into the lipid phase represents a basic mechanism for membrane insertion of β-barrel proteins (Höhr et al. 2018).

In mitochondria, β-barrel outer membrane proteins mediate protein import, metabolite transport, lipid transport, and biogenesis. The Sorting and Assembly Machinery (SAM) complex consists of three proteins that assemble as a 1:1:1 complex to fold β-barrel proteins and insert them into the mitochondrial outer membrane. Diederichs et al. 2020 reported cryoEM structures of the SAM complex from Myceliophthora thermophila, which show that Sam50 forms a 16-stranded transmembrane beta-barrel with a single polypeptide-transport-associated (POTRA) domain extending into the intermembrane space. Sam35 and Sam37 are located on the cytosolic side of the outer membrane, with Sam35 capping Sam50, and Sam37 interacting extensively with Sam35. Sam35 and Sam37 each adopt a GST-like fold, with no functional, structural, or sequence similarity to their bacterial counterparts. Structural analysis shows how the Sam50 beta-barrel opens a lateral gate to accommodate its substrates (Diederichs et al. 2020).

The transport reaction catalyzed by the OmpIP (BAM) complex is:

OMPs (periplasm) → OMPs (outer membrane)